# mutY to sspE operon

Organism: Bacillus subtilis 168
Source: SubtiWiki

Genes in order:
1. mutY (BSU_08630): A/G-specific adenine glycosylase
2. fabL (BSU_08650): enoyl-acyl carrier protein reductase
3. sspE (BSU_08660): small acid-soluble spore protein (major gamma-type SASP)

Sigma factor: sigA, sigG
Repressed by: yfhP
